References for The Type VI Symbiosis/Virulence Secretory System (T6SS) Family (TC 3.A.23)

Ahmad, S., K.K. Tsang, K. Sachar, D. Quentin, T.M. Tashin, N.P. Bullen, S. Raunser, A.G. McArthur, G. Prehna, and J.C. Whitney. (2020). Structural basis for effector transmembrane domain recognition by type VI secretion system chaperones. Elife 9:.
Basler, M. and J.J. Mekalanos. (2012). Type 6 secretion dynamics within and between bacterial cells. Science 337: 815.
Basler, M., B.T. Ho, and J.J. Mekalanos. (2013). Tit-for-Tat: Type VI Secretion System Counterattack during Bacterial Cell-Cell Interactions. Cell 152: 884-894.
Basler, M., M. Pilhofer, G.P. Henderson, G.J. Jensen, and J.J. Mekalanos. (2012). Type VI secretion requires a dynamic contractile phage tail-like structure. Nature 483: 182-186.
Böck, D., J.M. Medeiros, H.F. Tsao, T. Penz, G.L. Weiss, K. Aistleitner, M. Horn, and M. Pilhofer. (2017). In situ architecture, function, and evolution of a contractile injection system. Science 357: 713-717.
Borgeaud, S., L.C. Metzger, T. Scrignari, and M. Blokesch. (2015). Bacterial evolution. The type VI secretion system of Vibrio cholerae fosters horizontal gene transfer. Science 347: 63-67.
Chang, Y.W., L.A. Rettberg, D.R. Ortega, and G.J. Jensen. (2017). In vivo structures of an intact type VI secretion system revealed by electron cryotomography. EMBO Rep 18: 1090-1099.
Cianfanelli, F.R., L. Monlezun, and S.J. Coulthurst. (2016). Aim, Load, Fire: The Type VI Secretion System, a Bacterial Nanoweapon. Trends Microbiol. 24: 51-62.
Clemens, D.L., B.Y. Lee, and M.A. Horwitz. (2018). The Type VI Secretion System. Front Cell Infect Microbiol 8: 121.
Dar, Y., D. Salomon, and E. Bosis. (2018). The Antibacterial and Anti-Eukaryotic Type VI Secretion System MIX-Effector Repertoire in. Mar Drugs 16:.
Filloux, A., A. Hachani, and S. Bleves. (2008). The bacterial type VI secretion machine: yet another player for protein transport across membranes. Microbiology 154: 1570-1583.
Galán, J.E. and G. Waksman. (2018). Protein-Injection Machines in Bacteria. Cell 172: 1306-1318.
Hachani, A., L.P. Allsopp, Y. Oduko, and A. Filloux. (2014). The VgrG proteins are "à la carte" delivery systems for bacterial type VI effectors. J. Biol. Chem. 289: 17872-17884.
Hachani, A., T.E. Wood, and A. Filloux. (2016). Type VI secretion and anti-host effectors. Curr. Opin. Microbiol. 29: 81-93.
Hurst, M.R., T.R. Glare, and T.A. Jackson. (2004). Cloning Serratia entomophila antifeeding genes--a putative defective prophage active against the grass grub Costelytra zealandica. J. Bacteriol. 186: 5116-5128.
Iacob, S., D.G. Iacob, and L.M. Luminos. (2018). Intestinal Microbiota as a Host Defense Mechanism to Infectious Threats. Front Microbiol 9: 3328.
Koskiniemi, S., J.G. Lamoureux, K.C. Nikolakakis, C. t'Kint de Roodenbeke, M.D. Kaplan, D.A. Low, and C.S. Hayes. (2013). Rhs proteins from diverse bacteria mediate intercellular competition. Proc. Natl. Acad. Sci. USA 110: 7032-7037.
Leiman, P.G. and M.M. Shneider. (2012). Contractile tail machines of bacteriophages. Adv Exp Med Biol 726: 93-114.
Leiman, P.G., M. Basler, U.A. Ramagopal, J.B. Bonanno, J.M. Sauder, S. Pukatzki, S.K. Burley, S.C. Almo, and J.J. Mekalanos. (2009). Type VI secretion apparatus and phage tail-associated protein complexes share a common evolutionary origin. Proc. Natl. Acad. Sci. USA 106: 4154-4159.
Lennings, J., T.E. West, and S. Schwarz. (2018). The Type VI Secretion System 5: Composition, Regulation and Role in Virulence. Front Microbiol 9: 3339.
Lien, Y.W., D. Amendola, K.S. Lee, N. Bartlau, J. Xu, G. Furusawa, M.F. Polz, R. Stocker, G.L. Weiss, and M. Pilhofer. (2024). Mechanism of bacterial predation via ixotrophy. Science 386: eadp0614.
Lin, L., R. Capozzoli, A. Ferrand, M. Plum, A. Vettiger, and M. Basler. (2022). Subcellular localization of Type VI secretion system assembly in response to cell-cell contact. EMBO. J. 41: e108595.
Miller, J. and P.J. Murray. (2023). Space and time on the membrane: modelling Type VI secretion system dynamics as a state-dependent random walk. R Soc Open Sci 10: 230284.
Pukatzki, S., A.T. Ma, A.T. Revel, D. Sturtevant, and J.J. Mekalanos. (2007). Type VI secretion system translocates a phage tail spike-like protein into target cells where it cross-links actin. Proc. Natl. Acad. Sci. USA 104: 15508-15513.
Pukatzki, S., A.T. Ma, D. Sturtevant, B. Krastins, D. Sarracino, W.C. Nelson, J.F. Heidelberg, and J.J. Mekalanos. (2006). Identification of a conserved bacterial protein secretion system in Vibrio cholerae using the Dictyostelium host model system. Proc. Natl. Acad. Sci. USA 103: 1528-1533.
Pukatzki, S., S.B. McAuley, and S.T. Miyata. (2009). The type VI secretion system: translocation of effectors and effector-domains. Curr. Opin. Microbiol. 12: 11-17.
Russell, A.B., S.B. Peterson, and J.D. Mougous. (2014). Type VI secretion system effectors: poisons with a purpose. Nat. Rev. Microbiol. 12: 137-148.
Saier, M.H., Jr. (2006). Protein secretion and membrane insertion systems in gram-negative bacteria. J. Membr. Biol. 214: 75-90.
Santin, Y.G., C.E. Camy, A. Zoued, T. Doan, M.S. Aschtgen, and E. Cascales. (2019). Role and recruitment of the TagL peptidoglycan-binding protein during Type VI secretion system biogenesis. J. Bacteriol. [Epub: Ahead of Print]
Shikuma, N.J., M. Pilhofer, G.L. Weiss, M.G. Hadfield, G.J. Jensen, and D.K. Newman. (2014). Marine tubeworm metamorphosis induced by arrays of bacterial phage tail-like structures. Science 343: 529-533.
Shneider, M.M., S.A. Buth, B.T. Ho, M. Basler, J.J. Mekalanos, and P.G. Leiman. (2013). PAAR-repeat proteins sharpen and diversify the type VI secretion system spike. Nature 500: 350-353.
Silverman, J.M., Y.R. Brunet, E. Cascales, and J.D. Mougous. (2012). Structure and regulation of the type VI secretion system. Annu. Rev. Microbiol. 66: 453-472.
Yang, X., H. Liu, Y. Zhang, and X. Shen. (2021). Roles of Type VI Secretion System in Transport of Metal Ions. Front Microbiol 12: 756136.
Zheng, J. and K.Y. Leung. (2007). Dissection of a type VI secretion system in Edwardsiella tarda. Mol. Microbiol. 66: 1192-1206.